Reactions and enzymes of one metabolic pathway
-  (EC 6.3.2): anthranilate + L-alanine + L-tryptophan + ATP = ardeemin FQ + AMP + diphosphate + H2O + H+
   note: natural substrates
   ids: MetaCyc RXN-15762
-  (EC 2.5.1): prenyl diphosphate + ardeemin FQ = ardeemin + diphosphate
   note: natural substrates
   ids: MetaCyc RXN-15763
-  (EC 2.3.1): ardeemin + acetyl-CoA = 5-N-acetylardeemin + coenzyme A
   note: natural substrates
   ids: MetaCyc RXN-15765
Gene names in square brackets are Swiss-Prot proteins with that EC number.

Pathway: 5-N-acetylardeemin biosynthesis (MetaCyc pathway; reactions matched in BKMS-react)